Complex: FOXP2 transcription factor homodimer
Organism: Homo sapiens
Complex Portal accession: CPX-8775
Assembly: Homodimer

Transcriptional regulator with a role in the development of the central nervous system, regulating transcription of genes involved in early neuronal development mainly through transcriptional repression. FOXP2 controls language development.

Properties: Forms an intertwined, domain-swapped dimer in the absence of DNA. FOXP dimers can bind two separate DNA sites.

Gene Ontology: transcription regulator complex (GO:0005667); core promoter sequence-specific DNA binding (GO:0001046); DNA-binding transcription factor activity, RNA polymerase II-specific (GO:0000981); negative regulation of DNA-templated transcription (GO:0045892)

Components:
FOXP2 (Forkhead box protein P2, UniProt O15409), 2 copies

PDB structures: 2a07
Evidence: physical interaction evidence used in manual assertion (ECO:0000353); intact:EBI-15562970
References: PMID 25027557, PMID 16407075